Organism: Armillaria ostoyae (Armillaria root rot fungus)

Member: Orsellinic acid synthase ArmB, gene armB, UniProt A0A284RE13, EC 2.3.1.-
  Function: Non-reducing polyketide synthase, part of the gene cluster that mediates the biosynthesis of melleolides, a range of antifungal and phytotoxic polyketide derivatives composed of an orsellinic acid (OA) moiety esterified to various sesquiterpene alcohols (By similarity). The first step in melleolides biosynthesis is performed by the delta(6)-protoilludene synthase PRO1 which catalyzes the cyclization of farnesyl diphosphate to protoilludene (By similarity). The orsellinic acid synthase armB produces OA by condensing acetyl-CoA with 3 malonyl-CoA units in a three-round chain elongation reaction folowed by a C2-C7 ring closure (By similarity). ArmB further catalyzes the trans-esterification of OA to the various sesquiterpene alcohols resulting from the hydroxylation of protoilludene (By similarity). The melleolides cluster also includes 5 cytochrome P450 monooxygenases, 4 NAD(+)-dependent oxidoreductases, one flavin-dependent oxidoreductase, and one O-methyltransferase (By similarity). The cytochrome P450 monooxygenases may be involved in protoilludene hydroxylation to elaborate melleolides with multiple alcohol groups, such as melleolide D, which carries alcohol functionalities at C-4, C-5, C-10, and C-13 (By similarity). The role of the NAD(+)-dependent enzymes remains unknown (By similarity). Numerous melleolides, including arnamial, show 5'-O-methylation of the aromatic moiety which may be catalyzed by the methyltransferase encoded in the cluster (By similarity). The flavin-dependent oxidoreductase might represent the dehydrogenase yielding the aldehyde in position 1 of arnamial and other melleolides (By similarity). Finally, several halogenase localized outside of the cluster (armH1 to armH5), are able to catalyze the transfer of a single chlorine atom to the melleolide backbone, resulting in a 6'-chloromelleolide product (By similarity).
  Evidence for the pathway: by similarity

Pathway: Secondary metabolite biosynthesis in Armillaria ostoyae (Armillaria root rot fungus).
